Phospholipase A2 enzymes in metabolic and cardiovascular diseases
Phospholipase A2 enzymes in metabolic and cardiovascular diseases. David Y. Hui. Curr Opin Lipidol. ;23(3):235-240. PMC4062387, F1

Panel A shows pathway in wild type Pla2g1b+/+ mice, where Pla2g1b-catalyzed hydrolysis of dietary fat and phospholipids generates lysophospholipids (LysoPL) that inhibits fatty acid oxidation in the liver. The increased fatty acid availability in the liver promotes triglyceride (TG) synthesis, leading to elevated VLDL secretion into the plasma circulation. Fatty acids generated directly from lipase-catalyzed hydrolysis of chylomicron-TG as well as from VLDL hydrolysis are deposited in adipose tissues to promote adiposity as well as transported to skeletal muscle to promote insulin resistance (I.R.). The LDL generated from increased lipoprotein secretion can also be accumulating in the vessel wall to promote atherosclerosis. Panel B shows pathway in Pla2g1b−/− mice, where reduced LysoPL absorption due to Pla2g1b inactivation results in increased hepatic fatty acid oxidation (bold arrow) and reduced TG synthesis and VLDL secretion, ultimately leading to reduced fatty acid deposition in adipose tissue and skeletal muscle and decreased LDL accumulation in the vessel wall.

Candidate Homo sapiens genes, from OCR of the figure and alias matching: PLA2G1B, CD36, FAT1, TG
